IQGAP2 (Homo sapiens): relations recorded in Comparative Toxicogenomics Database
This database curates links between chemicals and genes. Its gene-to-gene pairs are inferred by rule, often only because both genes are linked to the same chemical, so the cited papers may not show a direct effect.

IQGAP2 has its expression controlled by NOG [PMID 27188386]; TP53 [PMID 15016801].
IQGAP2 is affected by 1-chloro-2,4-dinitrobenzene; 17beta-hydroxy-5alpha-androstan-3-one [PMID 29581250]; 5-fluorouracil; 8-Br-cAMP [PMID 22079614]; Aflatoxin B2 alpha [PMID 30157460]; FR900359 [PMID 37730182]; N(alpha)-methyl-L-tryptophan [PMID 31054353]; N,N,N',N'-tetrakis(2-pyridylmethyl)ethylenediamine [PMID 19013360]; N-Nitrosopyrrolidine [PMID 32234424]; O-methyleugenol [PMID 32234424]; Resveratrol [PMID 18586690]; Tungsten carbide [PMID 20105288]; Vincristine [PMID 23649840]; acetylsalicylic acid [PMID 15456535]; acrylamide [PMID 32763439]; aflatoxin B1 [PMID 19770486, 20106945, 22100608, 27153756, 30157460]; all-trans-retinoic acid [PMID 23830798, 33167477]; benzo[a]pyrene [PMID 19770486, 20064835, 20106945, 21632981, 22316170, 26238291 and 3 more]; benzo[a]pyrene diol epoxide I [PMID 26238291]; bisphenol A [PMID 31629898]; caffeine [PMID 35688186]; cobalt atom [PMID 20105288]; cobalt dichloride [PMID 20105288]; copper(II) sulfate [PMID 19549813]; crocidolite asbestos [PMID 17331233].
IQGAP2 is affected by cyclosporin A [PMID 19770486, 20106945, 25562108]; diazinon [PMID 22964155]; disodium selenite [PMID 18175754]; dorsomorphin [PMID 27188386]; ellagic acid [PMID 12002526]; entinostat [PMID 27188386]; enzalutamide [PMID 29581250]; ethyl methanesulfonate [PMID 23649840]; formaldehyde [PMID 23649840]; genistein [PMID 15378649]; isoflavones [PMID 17374662]; ivermectin [PMID 32959892]; methyl methanesulfonate [PMID 23649840, 26011545]; nickel sulfate [PMID 22714537]; paracetamol [PMID 21420995, 29067470, 33387578]; perfluorooctane-1-sulfonic acid [PMID 27153767]; phenol red [PMID 31629898]; progesterone [PMID 21795739]; quercetin [PMID 21632981]; silicon dioxide [PMID 34973136]; sodium arsenite [PMID 28589171, 34032870, 36209798]; sunitinib [PMID 31533062]; triclosan [PMID 30510588]; uranium atom [PMID 15672453]; urethane [PMID 28818685].
IQGAP2 is affected by valproic acid [PMID 23179753, 25979313, 26272509, 27188386, 29154799]; vorinostat [PMID 27188386]; zinc sulfate [PMID 19013360].